ATP5F1E: pathway-derived functional interactions
Reactome functional interaction network. Organism: Homo sapiens.

ATP5F1E is functionally linked, without direction, to [same complex] ATP5F1A, ATP5F1B, ATP5F1C, ATP5F1D, ATP5MC1, ATP5MC2, ATP5MC3, ATP5ME, ATP5MF, ATP5MG, ATP5MJ, ATP5MK, ATP5PB, ATP5PD, ATP5PF, ATP5PO, DMAC2L, MT-ATP6, MT-ATP8.